fkbp4 (ZFIN:ZDB-GENE-030131-514)
GO-CAM causal activity model. Organism: Danio rerio.

Annotated activities:
- fkbp4 acts causally upstream of or within not regulation of androgen receptor signaling pathway [PMID 31661769]